Pathway figure: Research progress on the relationship between the TOR signaling pathway regulator, epigenetics, and tumor development
Paper: Research progress on the relationship between the TOR signaling pathway regulator, epigenetics, and tumor development. Jiaen Sun, et al. Front Genet. 2022;13:1006936. PMC9539685, F1
Text mining of the figure suggests these Homo sapiens genes: STRN4, STRN3, STRN, MYC, CDK1, EIF4E, CASP3, TIPRL, CASP9

Caption: TIPRL/PP2A axis and TOR signaling pathway. Active PP2A holoenzyme is an important inhibitor of the TOR signaling pathway. Besides, PP2A inhibits cancer cell growth and survival through dephosphorylation of 4E-binding protein 1 4EBP-1) and S6 kinase (S6K). PP2A holoenzymes can be inhibited as a result of α4/TIPRL-mediated recycling and disassembly of scaffold (A) and regulatory (B) subunits.
